Ptgfrn (MGI:MGI:1277114)
GO-CAM causal activity model. Organism: Mus musculus.

Annotated activities:
- Ptgfrn acts causally upstream of or within lipid droplet organization [mutant phenotype: PMID 9643346]